TRNA-queuosine biosynthesis in Acidiphilium cryptum (strain JF-5)

Class: tRNA modification

Member: S-adenosylmethionine:tRNA ribosyltransferase-isomerase, gene queA (Acry_1339), UniProt A5FY68, EC 2.4.99.17
  7-aminomethyl-7-carbaguanosine(34) in tRNA + S-adenosyl-L-methionine = epoxyqueuosine(34) in tRNA + adenine + L-methionine + 2 H(+) [RHEA:32155]
  Location: Cytoplasm
  Evidence for the pathway: by sequence model
Member: NADPH-dependent 7-cyano-7-deazaguanine reductase, gene queF (Acry_1341), UniProt A5FY70, EC 1.7.1.13
  7-aminomethyl-7-carbaguanine + 2 NADP(+) = 7-cyano-7-carbaguanine + 2 NADPH + 3 H(+) [RHEA:13409]
  Location: Cytoplasm
  Function: Catalyzes the NADPH-dependent reduction of 7-cyano-7-deazaguanine (preQ0) to 7-aminomethyl-7-deazaguanine (preQ1).
  Evidence for the pathway: by sequence model
